Ganglioside GalNAc-GD1a(d20:1(4E))

SwissLipids class SLM:000758421.
Synonyms: N-acetyl-beta-D-galactosaminyl-(1->4)-[N-acetyl-alpha-neuraminosyl-(2->3)]-beta-D-galactosyl-(1->3)-N-acetyl-beta-D-galactosaminyl-(1->4)-[N-acetyl-alpha-neuraminosyl-(2->3)]-beta-D-galactosyl-(1->4)-beta-D-glucosyl-(1<->1')-ceramide(d20:1(4E))(2-)
Parent class: ganglioside GalNAc-GD1a
Formula: C77H128N5O44R
SMILES: [C@@]1(O[C@H]2[C@H]([C@H](O[C@H]([C@@H]2O)O[C@@H]3[C@H](O[C@@H](OC[C@@H]([C@@H](/C=C/CCCCCCCCCCCCCCC)O)NC(=O)*)[C@@H]([C@H]3O)O)CO)CO)O[C@H]4[C@@H]([C@H]([C@@H](O)[C@H](O4)CO)O[C@@H]5O[C@@H]([C@@H]([C@@H]([C@H]5O)O[C@]6(O[C@]([C@@H]([C@H](C6)O)NC(C)=O)([C@@H]([C@@H](CO)O)O)[H])C([O-])=O)O[C@H]7[C@@H]([C@H]([C@@H](O)[C@H](O7)CO)O)NC(C)=O)CO)NC(C)=O)(O[C@]([C@H](NC(=O)C)[C@H](C1)O)([C@@H]([C@H](O)CO)O)[H])C([O-])=O
ChEBI: CHEBI:141802
Lipid structures in the class: 85